EC 3.1.4.17: 3',5'-cyclic-nucleotide phosphodiesterase (BRENDA) (part 4 of 5)

Schmidt, C.J.; Chapin, D.S.; Cianfrogna, J.; Corman, M.L.; Hajos, M.; Harms, J.F.; Hoffman, W.E.; Lebel, L.A.; McCarthy, S.A.; Nelson, F.R.; Proulx-LaFrance, C.; Majchrzak, M.J.; Ramirez, A.D.; Schmidt, K.; Seymour, P.A.; Siuciak, J.A.; Tingley, F.D.; Williams, R.D.; Verhoest, P.R.; Menniti, F.S. Preclinical characterization of selective phosphodiesterase 10A inhibitors: a new therapeutic approach to the treatment of schizophrenia (2008), J. Pharmacol. Exp. Ther., 325, 681-690.
Organisms: Rattus norvegicus
Natural substrates and products: PDE10A regulates both cAMP and cGMP signaling cascades to impact early signal processing in the corticostriatothalamic circuit
Substrates and products: 3',5'-cAMP + H2O -> 5'-AMP; 3',5'-cGMP + H2O -> 5'-GMP
Inhibitors (-): 2-[[4-[4-pyridin-4-yl-1-(2,2, 2-trifluoroethyl)pyrazol-3-yl]phenoxy]methyl]quinoline succinic acid (potent inhibitor)
IC50: 0.000001 mM for 2-[[4-[4-pyridin-4-yl-1-(2,2, 2-trifluoroethyl)pyrazol-3-yl]phenoxy]methyl]quinoline succinic acid (the IC50 of the compound for inhibition of PDE10A in vitro is less than 1 nM)
Source tissue: corpus striatum (PDE10A is highly expressed in the medium spiny neurons of the striatum)
Application: medicine (inhibition of PDE10A represents an important new target for the treatment of schizophrenia and related disorders of basal ganglia function)
Names used: cyclic nucleotide phosphodiesterase 10A; PDE10A; phosphodiesterase 10A

Threlfell, S.; Sammut, S.; Menniti, F.S.; Schmidt, C.J.; West, A.R. Inhibition of phosphodiesterase 10A increases the responsiveness of striatal projection neurons to cortical stimulation (2009), J. Pharmacol. Exp. Ther., 328, 785-795.
Organisms: Rattus norvegicus
Substrates and products: 3',5'-cAMP + H2O -> 5'-AMP; 3',5'-cGMP + H2O -> 5'-GMP
Inhibitors (-): 2-[[4-[4-pyridin-4-yl-1-(2,2, 2-trifluoroethyl)pyrazol-3-yl]phenoxy]methyl]quinoline succinic acid (selective PDE10A inhibitor, inhibition of striatal PDE10A activity increases the responsiveness of medium-sized spiny projection neurons to depolarising stimuli); papaverine (selective PDE10A inhibitor)
Source tissue: corpus striatum (dorsal striatum); neuron (PDE10A is highly expressed in striatal medium-sized spiny projection neurons)
Application: medicine (genetic disruption or pharmacological inhibition of PDE10A reverses behavioral abnormalities associated with subcortical hyperdopaminergia)
Names used: cyclic nucleotide phosphodiesterase 10A; PDE10A

Dlaboga, D.; Hajjhussein, H.; ODonnell, J.M. Chronic haloperidol and clozapine produce different patterns of effects on phosphodiesterase-1B, -4B, and -10A expression in rat striatum (2008), Neuropharmacology, 54, 745-754.
Organisms: Rattus norvegicus
Substrates and products: 3',5'-cAMP + H2O -> 5'-AMP; 3',5'-cGMP + H2O -> 5'-GMP; nucleoside 3',5'-cyclic phosphate + H2O -> nucleoside 5'-phosphate
Activators (+): clozapine (chronic treatment with 20 mg/kg clozapine increases PDE10A expression by 62%); haloperidol (chronic treatment with 1 mg/kg haloperidol increases PDE10A expression by 118%); haloperidol (chronic treatment with 1 mg/kg haloperidol increases PDE10A expression by 65%); not influenced by treatment with clozapine
Localisation: cytosol (PDE1B is found almost exclusively in the cytosolic fraction); membrane (PDE10A is found almost exclusively in the membrane fraction)
Source tissue: corpus striatum
Molecular weight: 60000 Da (SDS-PAGE); 74000 Da (SDS-PAGE)
Cloning: expressed in COS-1 cells
Names used: PDE10A; PDE1B; phosphodiesterase-10A; phosphodiesterase-1B

Goncalves, R.L.; Lugnier, C.; Keravis, T.; Lopes, M.J.; Fantini, F.A.; Schmitt, M.; Cortes, S.F.; Lemos, V.S. The flavonoid dioclein is a selective inhibitor of cyclic nucleotide phosphodiesterase type 1 (PDE1) and a cGMP-dependent protein kinase (PKG) vasorelaxant in human vascular tissue (2009), Eur. J. Pharmacol., 620, 78-83.
Organisms: Bos taurus, Homo sapiens
Natural substrates and products: nucleoside 3',5'-cyclic phosphate + H2O -> nucleoside 5'-phosphate [Homo sapiens, Bos taurus]
Substrates and products: 3',5'-cAMP + H2O -> 5'-AMP [Homo sapiens, Bos taurus]; 3',5'-cGMP + H2O -> 5'-GMP [Homo sapiens, Bos taurus]
Cofactors: Calmodulin [Homo sapiens, Bos taurus]
Inhibitors (-): (2S,3R)-3-(7-amino-3H-imidazo[4,5-b]pyridin-3-yl)nonan-2-ol [Homo sapiens]; 8-methoxymethyl-isobutylmethylxanthine (inhibits activated PDE1 and PDE2 isoforms as well as PDE4 and PDE5, is 3times more potent in inhibiting PDE5 than PDE1) [Bos taurus]; dioclein (potent selective and calmodulin-independent inhibitor of PDE1, competitive inhibitor for cGMP hydrolysis by PDE1 in basal-activated (1 mM EGTA) and calmodulin-activated (18 nM calmodulin with 0.01 mM CaCl2) states. Dioclein is at least 11times more potent in inhibiting calmodulin-activated PDE1 than other PDE types. Among PDE1-PDE5, dioclein is at least 11fold more selective for the activated PDE1 isoform compared to basal PDE2 (70fold), activated PDE2 (26fold), PDE3 (19fold), PDE4 (11fold), and PDE5 (16fold)) [Bos taurus]; dioclein (dioclein is at least 11times more potent in inhibiting calmodulin-activated PDE1 than other PDE types. Among PDE1-PDE5, dioclein is at least 11fold more selective for the activated PDE1 isoform compared to basal PDE2 (70fold), activated PDE2 (26fold)) [Homo sapiens]; nimodipine [Bos taurus]; vinpocetine (inhibitor of activated PDE1) [Bos taurus]
Ki: 0.00055 mM for dioclein (isoform PDE1 in basal-activated state, pH and temperature not specified in the publication) [Bos taurus]; 0.00062 mM for dioclein (isoform PDE1 in calmodulin-activated state, pH and temperature not specified in the publication) [Bos taurus]
IC50: 0.00144 mM for dioclein (isoform PDE1 in basal-activated state, pH and temperature not specified in the publication) [Bos taurus]; 0.0023 mM for (2S,3R)-3-(7-amino-3H-imidazo[4,5-b]pyridin-3-yl)nonan-2-ol (isoform PDE2, pH and temperature not specified in the publication) [Homo sapiens]; 0.00247 mM for dioclein (isoform PDE1 in calmodulin-activated state, pH and temperature not specified in the publication) [Bos taurus]; 0.0032 mM for nimodipine (isoform PDE1, pH and temperature not specified in the publication) [Bos taurus]; 0.0152 mM for 8-methoxymethyl-isobutylmethylxanthine (isoform PDE1 in basal-activated state, pH and temperature not specified in the publication) [Bos taurus]; 0.0382 mM for dioclein (isoform PDE2 in calmodulin-activated state, pH and temperature not specified in the publication) [Homo sapiens]; 0.1 mM for dioclein (isoform PDE2 in basal-activated state, pH and temperature not specified in the publication) [Homo sapiens]; 0.185 mM for vinpocetine (isoform PDE1 in basal-activated state, pH and temperature not specified in the publication) [Bos taurus]
Function: malfunction (inhibition of PDE1 is involved in the cGMP-dependent protein kinase-mediated vasorelaxant effect of dioclein in human saphenous vein) [Bos taurus]
Source tissue: aortic smooth muscle (isoform PDE1) [Bos taurus]; blood platelet (isoform PDE2) [Homo sapiens]
Purification: anion exchange chromatography [Homo sapiens, Bos taurus]
Names used: cyclic nucleotide phosphodiesterase type 1 [Bos taurus]; PDE1 (isoform) [Bos taurus]; PDE2 (isoform) [Homo sapiens]

Keravis, T.; Lugnier, C. Cyclic nucleotide phosphodiesterases (PDE) and peptide motifs (2010), Curr. Pharm. Des., 16, 1114-1125.
Organisms: Homo sapiens
Natural substrates and products: nucleoside 3',5'-cyclic phosphate + H2O -> nucleoside 5'-phosphate
Cofactors: Calmodulin
Inhibitors (-): sildenafil (viagra, potent selective PDE5 inhibitor)
Names used: cyclic nucleotide phosphodiesterase; PDE3; PDE4; PDE5

Huang, M.Q.; Zhang, J.G.; Long, Y.S. Identification of novel cyclic nucleotide phosphodiesterase gene cDNAs in the cochlea of guinea pig (Cavia porcellus) through conserved homologous sequences (2010), Mol. Biotechnol., 44, 66-70.
Organisms: Cavia porcellus
Protein: C7DXW3, C7DXW4, C7DXW5, C7DXW6, C7DXW7 (guinea pig; C7DXW3: isoform PDE3a, fragment; guinea pig; C7DXW4: isoform PDE4d, fragment; guinea pig; C7DXW5: isoform PDE8a, fragment; guinea pig; C7DXW6: isoform PDE8b, fragment; guinea pig; C7DXW7: isoform PDE9a, fragment; guinea pig)
Natural substrates and products: 3',5'-cAMP + H2O -> 5'-AMP; 3',5'-cGMP + H2O -> 5'-GMP
Inhibitors (-): dioclein
Source tissue: cochlea
Names used: cyclic nucleotide phosphodiesterase; PDE11A (isoform); PDE3A (isoform); PDE4D (isoform); PDE8A (isoform); PDE8B (isoform); PDE9A (isoform)

Giachini, F.R.; Lima, V.V.; Carneiro, F.S.; Tostes, R.C.; Webb, R.C. Decreased cGMP level contributes to increased contraction in arteries from hypertensive rats: role of phosphodiesterase 1 (2011), Hypertension, 57, 655-663.
Organisms: Rattus norvegicus, Rattus norvegicus Sprague-Dawley
Substrates and products: guanosine 3',5'-cyclic phosphate + H2O -> guanosine 5'-phosphate [Rattus norvegicus, Rattus norvegicus Sprague-Dawley]
Metals and ions: Ca2+ (activates in vivo) [Rattus norvegicus]
Function: malfunction (phosphodiesterase-1 inhibition decreases vascular contraction in arteries from angiotensin II hypertensive, but not control, rats. The inhibition of PDE1 in smooth muscle cells isolated from normal aorta or from atherosclerotic lesions results in suppression of smooth muscle cell proliferation) [Rattus norvegicus]; three different isoforms of calmodulin-dependent PDE isoforms are reported, PDE1A and PDE1B, which display higher affinity to hydrolyze cGMP compared to cAMP, and PDE1C, which has a similar ability to hydrolyze cGMP and cAMP [Rattus norvegicus]; physiological function (when Ca2 is high, PDE1 is activated, resulting in lower levels of cGMP, which theoretically facilitates the smooth muscle cell contraction) [Rattus norvegicus]
Expression: up-regulated (angiotensin II is able to increase PDE1 expression in vascular smooth muscle cells) [Rattus norvegicus]
Source tissue: artery (PDE 1 vascular expression is increased in arteries from angiotensin II hypertensive rats) [Rattus norvegicus]; vascular smooth muscle cell [Rattus norvegicus]
Names used: PDE1 [Rattus norvegicus]; phosphodiesterase 1 [Rattus norvegicus]

Kimura, Y.; Yoshimi, M.; Takata, G. Enzymatic and mutational analyses of a class II 3,5-cyclic nucleotide phosphodiesterase, PdeE, from Myxococcus xanthus (2011), J. Bacteriol., 193, 2053-2057.
Organisms: Myxococcus xanthus
Protein: gene pdeE
Substrates and products: adenosine 3',5'-cyclic phosphate + H2O -> adenosine 5'-phosphate; guanosine 3',5'-cyclic phosphate + H2O -> guanosine 5'-phosphate; substrate specificity of PdeE, overview
Metals and ions: Co2+ (required, activates); Mn2+ (required, activates); no effect on enzyme activity by Mg2+
Inhibitors (-): Fe2+ (strong inhibition at 1 mM); the broad-spectrum phosphodiesterase inhibitor 3-isobutyl-1-methylxanthine, IBMX, has no effect on the activity of PdeE at 1 mM. No inhibition by theophylline at 1 mM, beta-glycerophosphate at 0.1 mM, and by orthovanadate; Zn2+ (strong inhibition at 1 mM)
KM: 0.012 mM for adenosine 3',5'-cyclic phosphate (pH 7.0, 55°C); 0.025 mM for guanosine 3',5'-cyclic phosphate (pH 7.0, 55°C)
Specific activity: 0.0207 µmol/min/mg (substrate cGMP, pH 7.0, 55°C); 0.0309 µmol/min/mg (substrate cAMP, pH 7.0, 55°C)
Function: malfunction (pdeE mutant exhibits delays in fruiting body and spore formation compared with the wild type when cultured on starvation medium. It also shows reduced enzyme activity)
Variants: construction of a pdeE disruption mutant, phenotype, overview
Subunits: x * 27600, about, sequence calculation
Molecular weight: 27600 Da (x * 27600, about, sequence calculation)
pH optimum: 7 (assay at)
Temperature optimum: 55 °C (assay at)
Cloning: gene pdeE, sequence comparisons
Names used: class II 3,5-cyclic nucleotide phosphodiesterase; PdeE

Lu, H.; Goren, A.C.; Zhan, C.G. Characterization of the structures of phosphodiesterase 10 binding with adenosine 3',5'-monophosphate and guanosine 3',5'-monophosphate by hybrid quantum mechanical/molecular mechanical calculations (2010), J. Phys. Chem. B, 114, 7022-7028.
Organisms: Homo sapiens
Natural substrates and products: structure analysis of phosphodiesterase 10 binding with cAMP and cGMP by hybrid quantum mechanical/molecular mechanical calculations using cyrstal structures of the substrate-bound enzyme, detailed overview
Substrates and products: adenosine 3',5'-cyclic phosphate + H2O -> adenosine 5'-phosphate; guanosine 3',5'-cyclic phosphate + H2O -> guanosine 5'-phosphate
Metals and ions: Mg2+ (is coordinated to Asp564, two phosphate oxygen atoms, and three water molecules); Zn2+ (is coordinated to His529, His563, Asp564, Asp674, and two phosphate oxygen atoms)
Names used: PDE10; phosphodiesterase 10

Penmatsa, H.; Zhang, W.; Yarlagadda, S.; Li, C.; Conoley, V.G.; Yue, J.; Bahouth, S.W.; Buddington, R.K.; Zhang, G.; Nelson, D.J.; Sonecha, M.D.; Manganiello, V.; Wine, J.J.; Naren, A.P. Compartmentalized cyclic adenosine 3',5'-monophosphate at the plasma membrane clusters PDE3A and cystic fibrosis transmembrane conductance regulator into microdomains (2010), Mol. Biol. Cell, 21, 1097-1110.
Organisms: Homo sapiens, Sus scrofa
Natural substrates and products: PDE3A physically and functionally interacts with cystic fibrosis transmembrane conductance regulator, CFTR, channel [Homo sapiens, Sus scrofa]
Inhibitors (-): adenosine [Homo sapiens, Sus scrofa]; cilostazol (a PDE3 inhibitor) [Homo sapiens, Sus scrofa]
Function: physiological function (PDE3A physically and functionally interacts with cystic fibrosis transmembrane conductance regulator, CFTR, channel. PDE3A inhibition generates compartmentalized cAMP, which further clusters PDE3A and CFTR into microdomains at the plasma membrane and potentiates CFTR channel function. Actin skeleton disruption reduces PDE3A-CFTR interaction and segregates PDE3A from its interacting partners, thus compromising the integrity of the CFTR-PDE3A-containing macromolecular complex, compartmentalized cAMP signaling is lost) [Homo sapiens, Sus scrofa]
Localisation: plasma membrane [Homo sapiens, Sus scrofa]
Source tissue: Calu-3 cell [Homo sapiens]; epithelial cell [Homo sapiens, Sus scrofa]; lung (trachea submucosal gland) [Sus scrofa]
Cloning: PDE3A expression in HEK-293 cells on the plasma membrane [Homo sapiens]
Names used: PDE3A [Homo sapiens, Sus scrofa]; phosphodiesterase type 3A [Homo sapiens, Sus scrofa]

Lakics, V.; Karran, E.H.; Boess, F.G. Quantitative comparison of phosphodiesterase mRNA distribution in human brain and peripheral tissues (2010), Neuropharmacology, 59, 367-374.
Organisms: Homo sapiens
Protein: PDE2A (O00408), PDE1A (P54750), PDE1B (Q01064), PDE3B (Q13370), PDE1C (Q14123), PDE3A (Q14432), PDE11A (Q9HCR9), PDE10A (Q9Y233) (PDE2A (O00408): PDE2A; PDE1A (P54750): PDE1A; PDE1B (Q01064): PDE1B; PDE3B (Q13370): PDE3B; PDE1C (Q14123): PDE1C; PDE3A (Q14432): PDE3A; PDE11A (Q9HCR9): PDE11A; PDE10A (Q9Y233): PDE10A)
Source tissue: adrenal gland; bladder; brain (parietal, frontal, temporal cortex, hippocampus, striatum, thalamus, hypothalamus, substantia nigra, nucleus accumbens, cerebellum); cerebellum; heart; hippocampus; hypothalamus; kidney; liver; lung; determination of tissue distribution and level of the different PDE isozymes via quantitative real-time PCR expresssion analysis, overview; pancreas; skeletal muscle; small intestine; spleen; stomach; thyroid
Names used: PDE10A; PDE11A; PDE1A; PDE1B; PDE1C; PDE2A; PDE3A; PDE3B

Adderley, S.P.; Sprague, R.S.; Stephenson, A.H.; Hanson, M.S. Regulation of cAMP by phosphodiesterases in erythrocytes (2010), Pharmacol. Rep., 62, 475-482.
Organisms: Homo sapiens
Substrates and products: adenosine 3',5'-cyclic phosphate + H2O -> adenosine 5'-phosphate; guanosine 3',5'-cyclic phosphate + H2O -> guanosine 5'-phosphate; PDE2 can hydrolyze both cAMP and cGMP with similar maximal rates. PDE1A prefers cGMP, PDE1B cAMP, and PDE1C hydrolyzes both substrates equally. The PDE3 family can hydrolyze both cAMP and cGMP
Activators (+): cGMP (binding of cGMP to GAF domains within PDE2 results in the activation of all PDE2 variants)
Inhibitors (-): cGMP (the hydrolysis of cGMP by PDE3 inhibits the hydrolysis of cAMP); EHNA (a selective PDE2 inhibitor)
Function: metabolism (in adipocytes, insulin induces formation of macromolecular complexes containing signaling molecules such as IRS-1, PI3K and PKB, proteins involved in PDE3B activation/phosphorylation); physiological function (in erythrocytes, PDE3 selectively regulates cAMP synthesis stimulates by activation of the IP receptor. The isoform of PDE1 present in these erythrocytes is primarily involved in hydrolysis of cGMP. The regulated release of ATP from erythrocytes occurs via a defined signaling pathway and requires increases in cAMP. It is well recognized that cAMP is a critical second messenger in diverse signaling pathways. In all cells increases in cAMP are localized and regulated by the activity of phosphodiesterases, PDEs. The subcellular localization of PDEs is recognized to be a key mechanism for compartmentalization of cyclic nucleotide signaling. PDEs within these cells regulate the compartmentalization of cAMP signaling allowing for specific cell responses. The subcellular location of PDEs is critical for coupling these enzymes to specific signal transduction pathways, which permit specific PDEs to regulate local increases in cAMP produced by activation of ligand specific receptor)
Expression: up-regulated (epinephrine infusion stimulates skeletal muscle PDE2A expression)
Localisation: membrane (PDE2A2 and PDE2A3, and PDE3A and PDE3B); soluble (PDE2A1)
Source tissue: adipocyte; cardiac myocyte; erythrocyte
Post-translational modification: phosphoprotein (in adipocytes, insulin induces formation of macromolecular complexes containing signaling molecules such as IRS-1, PI3K and PKB, proteins involved in PDE3B activation/phosphorylation)
Names used: cGMP-inhibited PDE; PDE1; PDE1A; PDE1B; PDE1C; PDE2; PDE2A1; PDE2A2; PDE2A3; PDE3A; PDE3B

Zheng, Z.; Zhu, M.; He, Y.; Li, N.; Guo, T.; Chen, Y.; Wu, J.; Ying, H.; Xie, J. Gene cloning, expression, and characterization of a cyclic nucleotide phosphodiesterase from Arthrobacter sp. CGMCC 3584 (2013), Appl. Biochem. Biotechnol., 169, 2442-2456.
Organisms: Arthrobacter sp., Arthrobacter sp. CGMCC 3584
Protein: M9W6G9 [Arthrobacter sp., Arthrobacter sp. CGMCC 3584]
Substrates and products: 2',3'-cAMP + H2O -> 5'-AMP [Arthrobacter sp., Arthrobacter sp. CGMCC 3584]; 3',5'-cAMP + H2O -> 5'-AMP [Arthrobacter sp., Arthrobacter sp. CGMCC 3584]; 3',5'-cGMP + H2O -> 5'-GMP [Arthrobacter sp., Arthrobacter sp. CGMCC 3584]
Metals and ions: Co2+ (2 mM, 212% of initial activity) [Arthrobacter sp.]; Fe3+ (2 mM, 121% of initial activity) [Arthrobacter sp.]
Inhibitors (-): 8-hydroxyquinoline (2 mM, 28% residual activity) [Arthrobacter sp.]; ADP (1 mM, 56% residual activity) [Arthrobacter sp.]; AMP (1 mM, 15% residual activity) [Arthrobacter sp.]; ATP (1 mM, 46% residual activity) [Arthrobacter sp.]; Ca2+ (2 mM, 69% residual activity) [Arthrobacter sp.]; Cu2+ (2 mM, 27% residual activity) [Arthrobacter sp.]; dipyridamole (1 mM, 71% residual activity) [Arthrobacter sp.]; EDTA (2 mM, 44% residual activity) [Arthrobacter sp.]; GDP (1 mM, 41% residual activity) [Arthrobacter sp.]; GMP (1 mM, 31% residual activity) [Arthrobacter sp.]; GTP (1 mM, 44% residual activity) [Arthrobacter sp.]; NADH (1 mM, 76% residual activity) [Arthrobacter sp.]; NADPH (1 mM, 25% residual activity) [Arthrobacter sp.]; NaF (1 mM, 79% residual activity) [Arthrobacter sp.]; theophylline (1 mM, 70% residual activity) [Arthrobacter sp.]
KM: 6.82 mM for 3',5'-cAMP (pH 7.5, 30°C) [Arthrobacter sp.]; 12.82 mM for 3',5'-cGMP (pH 7.5, 30°C) [Arthrobacter sp.]
Subunits: monomer (1 * 33600, calculated, 1 * 38000, SDS-PAGE of recombinant protein including His-tag) [Arthrobacter sp.]
Molecular weight: 33600 Da (1 * 33600, calculated, 1 * 38000, SDS-PAGE of recombinant protein including His-tag) [Arthrobacter sp.]; 37800 Da (gel filtration) [Arthrobacter sp.]; 38000 Da (1 * 33600, calculated, 1 * 38000, SDS-PAGE of recombinant protein including His-tag) [Arthrobacter sp.]
pH optimum: 7.5 [Arthrobacter sp.]
pH range: 7-8 (more than 80% of maximum activiy) [Arthrobacter sp.]
Temperature optimum: 45 °C [Arthrobacter sp.]
pI: 5.5 (calculated) [Arthrobacter sp.]
Names used: CpdA [Arthrobacter sp.]

Tian, Y.; Cui, W.; Huang, M.; Robinson, H.; Wan, Y.; Wang, Y.; Ke, H. Dual specificity and novel structural folding of yeast phosphodiesterase-1 for hydrolysis of second messengers cyclic adenosine and guanosine 3,5-monophosphate (2014), Biochemistry, 53, 4938-4945.
Organisms: Saccharomyces cerevisiae
Protein: PDE1 (P22434)
Substrates and products: 3',5'-cAMP + H2O -> 5'-AMP; 3',5'-cGMP + H2O -> 5'-GMP; enzyxme displays dual specificity for hydrolysis of both cAMP and cGMP
KM: 0.0773 mM for 3',5'-cAMP (pH 7.5, 22°C, presence of 1 mM EDTA); 0.0968 mM for 3',5'-cGMP (pH 7.5, 22°C, presence of 10 mM MgCl2); 0.0988 mM for 3',5'-cAMP (pH 7.5, 22°C, presence of 10 mM MgCl2); 0.1047 mM for 3',5'-cGMP (pH 7.5, 22°C); 0.1048 mM for 3',5'-cGMP (pH 7.5, 22°C, presence of 10 mM ZnCl2); 0.11 mM for 3',5'-cAMP (pH 7.5, 22°C); 0.1157 mM for 3',5'-cAMP (pH 7.5, 22°C, presence of 10 mM ZnCl2); 0.1175 mM for 3',5'-cAMP (pH 7.5, 22°C, presence of 10 mM MnCl2); 0.1539 mM for 3',5'-cGMP (pH 7.5, 22°C, presence of 1 mM EDTA); 0.1913 mM for 3',5'-cGMP (pH 7.5, 22°C, presence of 10 mM MnCl2)
kcat: 10.8 s-1 for 3',5'-cGMP (pH 7.5, 22°C, presence of 10 mM ZnCl2); 11.1 s-1 for 3',5'-cAMP (pH 7.5, 22°C, presence of 1 mM EDTA); 11.7 s-1 for 3',5'-cGMP (pH 7.5, 22°C, presence of 1 mM EDTA); 11.8 s-1 for 3',5'-cGMP (pH 7.5, 22°C); 11.8 s-1 for 3',5'-cAMP (pH 7.5, 22°C, presence of 10 mM MnCl2); 14.3 s-1 for 3',5'-cGMP (pH 7.5, 22°C, presence of 10 mM MnCl2); 15.1 s-1 for 3',5'-cGMP (pH 7.5, 22°C, presence of 10 mM MgCl2); 16.9 s-1 for 3',5'-cAMP (pH 7.5, 22°C); 17.4 s-1 for 3',5'-cAMP (pH 7.5, 22°C, presence of 10 mM ZnCl2); 21 s-1 for 3',5'-cAMP (pH 7.5, 22°C, presence of 10 mM MgCl2)
kcat/KM: 75 mM-1 s-1 for 3',5'-cGMP (pH 7.5, 22°C, presence of 10 mM MnCl2); 76 mM-1 s-1 for 3',5'-cGMP (pH 7.5, 22°C, presence of 1 mM EDTA); 100 mM-1 s-1 for 3',5'-cAMP (pH 7.5, 22°C, presence of 10 mM MnCl2); 103 mM-1 s-1 for 3',5'-cGMP (pH 7.5, 22°C, presence of 10 mM ZnCl2); 113 mM-1 s-1 for 3',5'-cGMP (pH 7.5, 22°C); 144 mM-1 s-1 for 3',5'-cAMP (pH 7.5, 22°C, presence of 1 mM EDTA); 150 mM-1 s-1 for 3',5'-cAMP (pH 7.5, 22°C, presence of 10 mM ZnCl2); 153 mM-1 s-1 for 3',5'-cAMP (pH 7.5, 22°C); 156 mM-1 s-1 for 3',5'-cGMP (pH 7.5, 22°C, presence of 10 mM MgCl2); 213 mM-1 s-1 for 3',5'-cAMP (pH 7.5, 22°C, presence of 10 mM MgCl2)
Crystal structure: unliganded enzyme, and in complex with cGMP, both to 1.3 A resolution. For the massive interactions between two monomers, the dimeric form of the enzyme is a biologic unit for its function
Cloning: expression in Escherichia coli
Names used: PDE1; phosphodiesterase-1

Weninger, S.; Van Craenenbroeck, K.; Cameron, R.T.; Vandeput, F.; Movsesian, M.A.; Baillie, G.S.; Lefebvre, R.A. Phosphodiesterase 4 interacts with the 5-HT4(b) receptor to regulate cAMP signaling (2014), Cell. Signal., 26, 2573-2582.
Organisms: Homo sapiens
Function: physiological function (constitutive signaling of the overexpressed HA-tagged 5-hydroxytryptamine4(b) receptor in HEK293 cells is regulated predominantly by cAMP-specific phosphodiesterase PDE4,with a secondary role for dual specific phosphodiesterase PDE3 that is unmasked in the presence of PDE4 inhibition. Overexpressed PDE4D3 and PDE3A1, and to a smaller extent PDE4D5 co-immunoprecipitate constitutively with the 5-hydroxytryptamine4(b) receptor)
Names used: PDE3A

Kelly, M.P.; Adamowicz, W.; Bove, S.; Hartman, A.J.; Mariga, A.; Pathak, G.; Reinhart, V.; Romegialli, A.; Kleiman, R.J. Select 3,5-cyclic nucleotide phosphodiesterases exhibit altered expression in the aged rodent brain (2014), Cell. Signal., 26, 383-397.
Organisms: Mus musculus, Rattus norvegicus
Expression: isoforms PDE1B, PDE1C, PDE2A, PDE4A, PDE4D, PDE5A, PDE7A, PDE8A, PDE8B, PDE10A, and PDE11A show an age-related increase or decrease in mRNA expression in at least 1 of the 4 brain regions examined (hippocampus, cortex, striatum, and cerebellum). mRNA expression of isoforms PDE1A, PDE3A, PDE3B, PDE4B, PDE7A, PDE7B, and PDE9A does not change with age [Mus musculus, Rattus norvegicus]
Source tissue: brain (isoforms PDE1B, PDE1C, PDE2A, PDE10A, and PDE11A show an age-related increase or decrease in mRNA expression in at least 1 of the 4 brain regions examined (hippocampus, cortex, striatum, and cerebellum). mRNA expression of isoforms PDE1A, PDE3A, PDE3B, PDE4B does not change with age. Age-related increases in PDE11A4, and PDE1C1 protein expression are confirmed in hippocampus of old versus young rodents, as are age-related increases in PDE8A3 protein expression in the striatum) [Mus musculus]; brain (isoforms PDE1B, PDE1C, PDE2A, PDE10A, and PDE11A show an age-related increase or decrease in mRNA expression in at least 1 of the 4 brain regions examined (hippocampus, cortex, striatum, and cerebellum). mRNA expression of isoforms PDE1A, PDE3A, PDE3B, PDE4B, and PDE9A does not change with age. Age-related increases in PDE11A4, and PDE1C1 protein expression are confirmed in hippocampus of old versus young rodents, as are age-related increases in PDE8A3 protein expression in the striatum) [Rattus norvegicus]; hippocampus (age-related increases in isoforms PDE11A4, and PDE1C1 protein expression are confirmed in hippocampus of old versus young rodents) [Mus musculus]; hippocampus (age-related increases in isoforms PDE11A4, PDE8A3, PDE8A4/5, and PDE1C1 protein expression are confirmed in hippocampus of old versus young rodents. Relative to young rats, the hippocampi of old rats demonstrate strikingly decreased phosphorylation of GluR1, CaMKIIalpha, and CaMKIIbeta, decreased expression of the transmembrane AMPA regulatory proteins gamma2 (a.k.a. stargazin) and gamma8, and increased trimethylation of H3K27. Expression of isoforms of PDE11A4, and PDE1C1 correlate with these functional endpoints in young but not old rats) [Rattus norvegicus]

Drexler, D.; Müller, M.; Rojas-Cordova, C.; Bandera, A.; Witte, G. Structural and biophysical analysis of the soluble DHH/DHHA1-type phosphodiesterase TM1595 from Thermotoga maritima (2017), Structure, 25, 1887-1897 .
Organisms: Thermotoga maritima, Thermotoga maritima DSM 3109
Protein: TM_1595 (Q9X1T1) [Thermotoga maritima, Thermotoga maritima DSM 3109]
Substrates and products: 3',5'-cAMP + H2O -> 5'-AMP (the enzyme is preferentially degrading linear dinucleotides, such as 5'-pApA, 5'-pGpG, and 5'-pApG, compared with cyclic dinucleotide substrates) [Thermotoga maritima, Thermotoga maritima DSM 3109]; 5'-pApA + H2O -> 5'-AMP [Thermotoga maritima, Thermotoga maritima DSM 3109]; 5'-pApG + H2O -> 5'-AMP + 5'-GMP [Thermotoga maritima, Thermotoga maritima DSM 3109]; 5'-pGpG + H2O -> 5'-GMP [Thermotoga maritima, Thermotoga maritima DSM 3109]; the enzyme is preferentially degrading linear dinucleotides, such as 5'-pApA, 5'-pGpG, and 5'-pApG, compared with cyclic dinucleotide substrates [Thermotoga maritima, Thermotoga maritima DSM 3109]
KM: 0.204 mM for 5'-pApA (pH 8.5, 23°C) [Thermotoga maritima]; 0.355 mM for 5'-pApG (pH 8.5, 23°C) [Thermotoga maritima]
kcat: 0.14 s-1 for 5'-pApA (pH 8.5, 23°C) [Thermotoga maritima]; 0.26 s-1 for 5'-pApG (pH 8.5, 23°C) [Thermotoga maritima]
Variants: D80N (inactive mutant enzyme) [Thermotoga maritima]
Subunits: dimer [Thermotoga maritima]
Crystal structure: crystals of the enzyme are grown by hanging-drop vapor diffusion at 20°C after mixing 1 ml protein with 1 ml reservoir solution (0.1 M HEPES-NaOH pH 7.8, 25% w/v PEG4000, 0.2 M CaCl2) with a total reservoir volume of 300 ml. Crystals are cryo-protected by transfer into mother liquor supplemented with 25% v/v ethylene glycol prior to flash cooling in liquid nitrogen. [Thermotoga maritima]
Cloning: expression in Escherichia coli [Thermotoga maritima]
Names used: TM1595 [Thermotoga maritima]

Andres, J.I.; Buijnsters, P.; De Angelis, M.; Langlois, X.; Rombouts, F.; Trabanco, A.A.; Vanhoof, G. Discovery of a new series of [1,2,4]triazolo[4,3-a]quinoxalines as dual phosphodiesterase 2/phosphodiesterase 10 (PDE2/PDE10) inhibitors (2013), Bioorg. Med. Chem. Lett., 23, 785-790 .
Organisms: Homo sapiens
Inhibitors (-): 1-(2-chlorophenyl)-4-methyl-8-[(morpholin-4-yl)methyl][1,2,4]triazolo[4,3-a]quinoxaline (compound shows good combined potency, acceptable brain uptake and high selectivity for both PDE2 and PDE10 enzymes. In microdosing experiment in rats, the compound shows preferential distribution in brain areas)
IC50: 0.0000028 mM for 1-(2-chlorophenyl)-4-methyl-8-[(morpholin-4-yl)methyl][1,2,4]triazolo[4,3-a]quinoxaline (pH not specified in the publication, temperature not specified in the publication)
Names used: PDE2A

Mikami, S.; Kawasaki, M.; Ikeda, S.; Negoro, N.; Nakamura, S.; Nomura, I.; Ashizawa, T.; Kokubo, H.; Hoffman, I.D.; Zou, H.; Oki, H.; Uchiyama, N.; Hiura, Y.; Miyamoto, M.; Itou, Y.; Nakashima, M.; Iwashita, H.; Taniguchi, T. Discovery of a novel series of pyrazolo[1,5-a]pyrimidine-based phosphodiesterase 2A inhibitors structurally different from N-((1S)-1-(3-fluoro-4-(trifluoromethoxy)phenyl)-2-methoxyethyl)-7-methoxy-2-oxo-2,3-dihydropyrido[2,3-b]pyrazine-4(1H)-carboxamide (TAK-915), for the treatment of cognitive disorders (2017), Chem. Pharm. Bull., 65, 1058-1077 .
Organisms: Homo sapiens
Natural substrates and products: nucleoside 3',5'-cyclic phosphate + H2O -> nucleoside 5'-phosphate
Substrates and products: 3',5'-cAMP + H2O -> 5'-AMP; 3',5'-cGMP + H2O -> 5'-GMP
Inhibitors (-): (S)-N-(2-hydroxy-2-methyl-1-(4-(trifluoromethoxy)-phenyl)propyl)-5-(4-(trifluoromethyl)-1H-imidazol-1-yl)-pyrazolo[1,5-a]pyrimidine-3-carboxamide; (S)-N-(2-hydroxy-2-methyl-1-(4-(trifluoromethoxy)-phenyl)propyl)-6-methyl-5-(4-methyl-1H-1,2,3-triazol-1-yl)-pyrazolo[1,5-a]pyrimidine-3-carboxamide; 5-(1-(difluoromethyl)-1H-pyrazol-4-yl)-N-((1S)-2-hydroxy-2-methyl-1-(4-(trifluoromethoxy)phenyl)propyl)-pyrazolo[1,5-a]pyrimidine-3-carboxamide; 6-methyl-N-[(1R)-1-[4-(trifluoromethoxy)phenyl]propyl]pyrazolo[1,5-a]pyrimidine-3-carboxamide; N-((1S)-1-(3-fluoro-4-(trifluoromethoxy)phenyl)-2-methoxyethyl)-7-methoxy-2-oxo-2,3-dihydropyrido[2,3-b]pyrazine-4(1H)-carboxamide (TAK-915); N-((1S)-2-hydroxy-2-methyl-1-(4-(trifluoromethoxy)-phenyl)propyl)-5-(1H-pyrazol-1-yl)pyrazolo[1,5-a]pyrimidine-3-carboxamide; N-((1S)-2-hydroxy-2-methyl-1-(4-(trifluoromethoxy)-phenyl)propyl)-5-(2-methylpyridin-4-yl)pyrazolo[1,5-a]-pyrimidine-3-carboxamide; N-((1S)-2-hydroxy-2-methyl-1-(4-(trifluoromethoxy)-phenyl)propyl)-5-(3-methyl-1H-1,2,4-triazol-1-yl)pyrazolo-[1,5-a]pyrimidine-3-carboxamide; N-((1S)-2-hydroxy-2-methyl-1-(4-(trifluoromethoxy)-phenyl)propyl)-5-(4-methyl-1H-1,2,3-triazol-1-yl)pyrazolo-[1,5-a]pyrimidine-3-carboxamide; N-((1S)-2-hydroxy-2-methyl-1-(4-(trifluoromethoxy)-phenyl)propyl)-5-(4-methyl-1H-imidazol-1-yl)pyrazolo [1,5-a]pyrimidine-3-carboxamide; N-((1S)-2-hydroxy-2-methyl-1-(4-(trifluoromethoxy)-phenyl)propyl)-5-(6-methylpyridin-3-yl)pyrazolo[1,5-a]-pyrimidine-3-carboxamide; N-((1S)-2-hydroxy-2-methyl-1-(4-(trifluoromethoxy)-phenyl)propyl)-5-(pyridin-2-yl)pyrazolo[1,5-a]pyrimidine-3-carboxamide; N-((1S)-2-hydroxy-2-methyl-1-(4-(trifluoromethoxy)-phenyl)propyl)-5-(tetrahydro-2H-pyran-4-yl)pyrazolo[1,5-a]-pyrimidine-3-carboxamide; N-((1S)-2-hydroxy-2-methyl-1-(4-(trifluoromethoxy)-phenyl)propyl)-5-isopropylpyrazolo[1,5-a]pyrimidine-3-carboxamide; N-((1S)-2-hydroxy-2-methyl-1-(4-(trifluoromethoxy)phenyl)propyl)-6-methyl-5-(3-methyl-1H-1,2,4-triazol-1-yl)pyrazolo[1,5-a]pyrimidine-3-carboxamide; N-[(1S)-2-hydroxy-2-methyl-1-[4-(trifluoromethoxy)phenyl]propyl]-6-methylpyrazolo[1,5-a]pyrimidine-3-carboxamide; N-[(1S)-2-hydroxy-2-methyl-1-[4-(trifluoromethoxy)phenyl]propyl]pyrazolo[1,5-a]pyrimidine-3-carboxamide; N-[1-(4-methoxyphenyl)propyl]pyrazolo[1,5-a]pyrimidine-3-carboxamide; N-[1-[3-fluoro-4-(trifluoromethoxy)phenyl]-2-hydroxy-2-methylpropyl]-2-oxo-2,3-dihydropyrido[2,3-b]pyrazine-4(1H)-carboxamide; N-[1-[4-(trifluoromethoxy)phenyl]propyl]pyrazolo[1,5-a]pyrimidine-3-carboxamide; TAK-915 (i.e. 2 N-((1S)-1-(3-fluoro-4-(trifluoromethoxy)phenyl)-2-methoxyethyl)-7-methoxy-2-oxo-2,3-dihydropyrido[2,3-b]pyrazine-4(1H)-carboxamide)
IC50: 0.00000031 mM for (S)-N-(2-hydroxy-2-methyl-1-(4-(trifluoromethoxy)-phenyl)propyl)-6-methyl-5-(4-methyl-1H-1,2,3-triazol-1-yl)-pyrazolo[1,5-a]pyrimidine-3-carboxamide (at pH 7.4 and 25°C); 0.00000051 mM for N-((1S)-2-hydroxy-2-methyl-1-(4-(trifluoromethoxy)phenyl)propyl)-6-methyl-5-(3-methyl-1H-1,2,4-triazol-1-yl)pyrazolo[1,5-a]pyrimidine-3-carboxamide (at pH 7.4 and 25°C); 0.00000077 mM for N-((1S)-2-hydroxy-2-methyl-1-(4-(trifluoromethoxy)-phenyl)propyl)-5-(2-methylpyridin-4-yl)pyrazolo[1,5-a]-pyrimidine-3-carboxamide (at pH 7.4 and 25°C); 0.00000098 mM for N-((1S)-2-hydroxy-2-methyl-1-(4-(trifluoromethoxy)-phenyl)propyl)-5-(6-methylpyridin-3-yl)pyrazolo[1,5-a]-pyrimidine-3-carboxamide (at pH 7.4 and 25°C); 0.0000012 mM for N-((1S)-2-hydroxy-2-methyl-1-(4-(trifluoromethoxy)-phenyl)propyl)-5-(4-methyl-1H-imidazol-1-yl)pyrazolo [1,5-a]pyrimidine-3-carboxamide (at pH 7.4 and 25°C); 0.0000012 mM for N-((1S)-2-hydroxy-2-methyl-1-(4-(trifluoromethoxy)-phenyl)propyl)-5-(pyridin-2-yl)pyrazolo[1,5-a]pyrimidine-3-carboxamide (at pH 7.4 and 25°C); 0.0000017 mM for 5-(1-(difluoromethyl)-1H-pyrazol-4-yl)-N-((1S)-2-hydroxy-2-methyl-1-(4-(trifluoromethoxy)phenyl)propyl)-pyrazolo[1,5-a]pyrimidine-3-carboxamide (at pH 7.4 and 25°C); 0.0000051 mM for N-[(1S)-2-hydroxy-2-methyl-1-[4-(trifluoromethoxy)phenyl]propyl]-6-methylpyrazolo[1,5-a]pyrimidine-3-carboxamide (at pH 7.4 and 25°C); 0.0000054 mM for N-((1S)-2-hydroxy-2-methyl-1-(4-(trifluoromethoxy)-phenyl)propyl)-5-(1H-pyrazol-1-yl)pyrazolo[1,5-a]pyrimidine-3-carboxamide (at pH 7.4 and 25°C); 0.0000054 mM for N-((1S)-2-hydroxy-2-methyl-1-(4-(trifluoromethoxy)-phenyl)propyl)-5-(4-methyl-1H-1,2,3-triazol-1-yl)pyrazolo-[1,5-a]pyrimidine-3-carboxamide (at pH 7.4 and 25°C); 0.0000071 mM for (S)-N-(2-hydroxy-2-methyl-1-(4-(trifluoromethoxy)-phenyl)propyl)-5-(4-(trifluoromethyl)-1H-imidazol-1-yl)-pyrazolo[1,5-a]pyrimidine-3-carboxamide (at pH 7.4 and 25°C); 0.00001 mM for N-((1S)-2-hydroxy-2-methyl-1-(4-(trifluoromethoxy)-phenyl)propyl)-5-(tetrahydro-2H-pyran-4-yl)pyrazolo[1,5-a]-pyrimidine-3-carboxamide (at pH 7.4 and 25°C); 0.000011 mM for N-((1S)-2-hydroxy-2-methyl-1-(4-(trifluoromethoxy)-phenyl)propyl)-5-(3-methyl-1H-1,2,4-triazol-1-yl)pyrazolo-[1,5-a]pyrimidine-3-carboxamide (at pH 7.4 and 25°C); 0.000024 mM for 6-methyl-N-[(1R)-1-[4-(trifluoromethoxy)phenyl]propyl]pyrazolo[1,5-a]pyrimidine-3-carboxamide (at pH 7.4 and 25°C); 0.000024 mM for N-[1-[3-fluoro-4-(trifluoromethoxy)phenyl]-2-hydroxy-2-methylpropyl]-2-oxo-2,3-dihydropyrido[2,3-b]pyrazine-4(1H)-carboxamide (at pH 7.4 and 25°C); 0.000034 mM for N-((1S)-2-hydroxy-2-methyl-1-(4-(trifluoromethoxy)-phenyl)propyl)-5-isopropylpyrazolo[1,5-a]pyrimidine-3-carboxamide (at pH 7.4 and 25°C); 0.000061 mM for N-((1S)-1-(3-fluoro-4-(trifluoromethoxy)phenyl)-2-methoxyethyl)-7-methoxy-2-oxo-2,3-dihydropyrido[2,3-b]pyrazine-4(1H)-carboxamide (at pH 7.4 and 25°C); 0.000061 mM for TAK-915 (at pH 7.4 and 25°C); 0.000066 mM for N-[(1S)-2-hydroxy-2-methyl-1-[4-(trifluoromethoxy)phenyl]propyl]pyrazolo[1,5-a]pyrimidine-3-carboxamide (at pH 7.4 and 25°C); 0.00048 mM for N-[1-[4-(trifluoromethoxy)phenyl]propyl]pyrazolo[1,5-a]pyrimidine-3-carboxamide (at pH 7.4 and 25°C); 0.0038 mM for N-[1-(4-methoxyphenyl)propyl]pyrazolo[1,5-a]pyrimidine-3-carboxamide (at pH 7.4 and 25°C)
Source tissue: brain
Crystal structure: hanging drop vapor diffusion method, using 30% (w/v) PEG 3350, 0.1 M Tris pH 7.5, and 0.2 M MgCl2
Cloning: the catalytic domain is expressed in Sf9 insect cells
Purification: Mono Q column chromatography and Superdex 200 gel filtration
Names used: PDE2A; phosphodiesterase 2A